Candidate Homo sapiens genes, from OCR of the figure and alias matching: TF, ADCY2, ADCY3, ADCY5, ADCY6, ADCY8, ADCY9, ADCY10, ADCY4, ADCY1, ADCY7

Caption: Schematic overview of secondary metabolite discovery and pathway elucidation steps discussed in this review. All steps of the cycle are required to fully connect phenotypic observations to the genotype of an organism and vice versa. Key technologies depicted for each step are: whole genome sequencing (WGS), amplicon sequencing after PCR amplification, and transcriptomics and reverse transcriptase quantitative PCR (RT-qPCR) for genotyping; retro-biosynthesis, homology searches, and comparative genomics to generate hypotheses on the link between genotype and phenotype and vice versa; chromatography- and bioassay-guided metabolite discovery and analysis, possibly coupled to differential culturing of the native host (OSMAC) for phenotyping; gene activation and deletion in the native host as well as recombinant expression of target genes in heterologous hosts for experimental verification. Created with graphical elements from BioRender.com.
Paper: Current State and Future Directions of Genetics and Genomics of Endophytic Fungi for Bioprospecting Efforts. Rosa Sagita, et al. Front Bioeng Biotechnol. 2021;9:649906. PMC8005728, F1
Pathway figure: Secondary metabolite discovery and pathway elucidation steps discussed in this review
